PWWP2A (Homo sapiens): relations recorded in Comparative Toxicogenomics Database
This database curates links between chemicals and genes. Its gene-to-gene pairs are inferred by rule, often only because both genes are linked to the same chemical, so the cited papers may not show a direct effect.

PWWP2A has its expression controlled by INS [PMID 28628672]; NOG [PMID 27188386].
PWWP2A is affected by 3-isobutyl-1-methyl-7H-xanthine [PMID 28628672]; CGP 52608 [PMID 28238834]; FR900359 [PMID 37730182]; all-trans-retinoic acid [PMID 33167477]; benzo[a]pyrene [PMID 27901495]; bis(2-ethylhexyl) phthalate [PMID 31163220]; bisphenol F [PMID 28628672]; caffeine [PMID 35688186]; crotonaldehyde [PMID 20471460]; cyclosporin A [PMID 25562108]; dexamethasone [PMID 28628672]; dorsomorphin [PMID 27188386]; doxorubicin [PMID 29803840]; formaldehyde [PMID 20655997]; indometacin [PMID 28628672]; methyl methanesulfonate [PMID 23649840]; phenylmercury acetate [PMID 26272509, 27188386]; trichostatin A [PMID 24935251, 26272509, 27188386]; valproic acid [PMID 23179753, 24935251, 25979313, 27188386, 28001369].
PWWP2A is in a complex with RORA.